A biochemical reaction

[Equation]
Peptide-L-methionine + Thioredoxin disulfide + H2O <=> Peptide-L-methionine (R)-S-oxide + Thioredoxin

[Compounds]
  H2O (C00001, H2O)
  Thioredoxin (C00342, C10H14N4O4S2R4)
  Thioredoxin disulfide (C00343, C10H12N4O4S2R4)
  Peptide-L-methionine (C03023, C6H10N2O2SR2)
  Peptide-L-methionine (R)-S-oxide (C15653, C6H10N2O3SR2)

[Substrate-product pairs]
  Thioredoxin / Thioredoxin disulfide (RC00013)
  Peptide-L-methionine / Peptide-L-methionine (R)-S-oxide (RC00639)

Name of this reaction: peptide-methionine:thioredoxin-disulfide S-oxidoreductase
KEGG reaction R07607

[Enzymes]
  peptide-methionine (R)-S-oxide reductase (EC 1.8.4.12)

[Cross-references]
  RHEA: 24167
